MNXR206741: reaction in the MetaNetX namespace

Reaction: 2 leukotriene B4 + 2 H(+) = 2 5R-HETE + O2
Mass and charge balanced.

The same reaction in each source database:
- VMH RE3525C: O2 + 2 5(S)-HETE => 2 leukotriene B4(1-)
- VMH RE3525M: O2 + 2 5(S)-HETE => 2 leukotriene B4(1-)
- VMH RE3525N: O2 + 2 5(S)-HETE => 2 leukotriene B4(1-)
- VMH RE3525R: O2 + 2 5(S)-HETE => 2 leukotriene B4(1-)
- VMH RE3525X: O2 + 2 5(S)-HETE => 2 leukotriene B4(1-)
